MNXR195555: reaction in the MetaNetX namespace

Reaction: picolinate + H(+) + H2O = (2Z,4E)-2-amino-6-oxohexa-2,4-dienoate
Mass and charge balanced.

The same reaction in each source database:
- MetaCyc RXN-10723: (2Z,4E)-2-amino-6-oxohexa-2,4-dienoate => picolinate + H2O + H+
